MNXR198377: S-adenosyl-L-methionine:reumycin N1-methyltransferase (toxoflavin-forming)

Reaction: S-adenosyl-L-homocysteine (MNXM1102167) + H(+) (MNXM1) + toxoflavin (MNXM87509) = reumycin (MNXM1363718) + S-adenosyl-L-methionine (MNXM1363767)
Mass and charge balanced.
EC numbers: 2.1.1.349 (toxoflavin synthase)

The same reaction in each source database:
- KEGG R12158 (S-adenosyl-L-methionine:reumycin N1-methyltransferase (toxoflavin-forming)): S-Adenosyl-L-methionine + Reumycin <=> S-Adenosyl-L-homocysteine + Toxoflavine
- MetaCyc RXN-19529: S-adenosyl-L-methionine + reumycin => toxoflavin + S-adenosyl-L-homocysteine + H+
- Rhea 56852: reumycin + S-adenosyl-L-methionine = toxoflavin + S-adenosyl-L-homocysteine + H(+)
